Left side:
- UDP-alpha-D-xylose [UDP-α-D-xylose(2−)] (inside): CHEBI:57632; formula C14H20N2O16P2, charge -2; SMILES O=c1ccn([C@@H]2O[C@H](COP(=O)([O-])OP(=O)([O-])O[C@H]3OC[C@@H](O)[C@H](O)[C@H]3O)[C@@H](O)[C@H]2O)c(=O)[nH]1
- UDP-alpha-D-glucuronate [UDP-α-D-glucuronate(3−)] (outside): CHEBI:58052; formula C15H19N2O18P2, charge -3; SMILES O=C([O-])[C@H]1O[C@H](OP(=O)([O-])OP(=O)([O-])OC[C@H]2O[C@@H](n3ccc(=O)[nH]c3=O)[C@H](O)[C@@H]2O)[C@H](O)[C@@H](O)[C@@H]1O
Right side:
- UDP-alpha-D-xylose [UDP-α-D-xylose(2−)] (outside): CHEBI:57632; formula C14H20N2O16P2, charge -2; SMILES O=c1ccn([C@@H]2O[C@H](COP(=O)([O-])OP(=O)([O-])O[C@H]3OC[C@@H](O)[C@H](O)[C@H]3O)[C@@H](O)[C@H]2O)c(=O)[nH]1
- UDP-alpha-D-glucuronate [UDP-α-D-glucuronate(3−)] (inside): CHEBI:58052; formula C15H19N2O18P2, charge -3; SMILES O=C([O-])[C@H]1O[C@H](OP(=O)([O-])OP(=O)([O-])OC[C@H]2O[C@@H](n3ccc(=O)[nH]c3=O)[C@H](O)[C@@H]2O)[C@H](O)[C@@H](O)[C@@H]1O
Reaction SMILES (left to right): O=C1C=CN([C@@H]2O[C@H](COP(=O)([O-])OP(=O)([O-])O[C@H]3OC[C@@H](O)[C@H](O)[C@H]3O)[C@@H](O)[C@H]2O)C(=O)N1.O=C1C=CN([C@@H]2O[C@H](COP(=O)([O-])OP(=O)([O-])O[C@H]3O[C@H](C(=O)[O-])[C@@H](O)[C@H](O)[C@H]3O)[C@@H](O)[C@H]2O)C(=O)N1>>O=C1C=CN([C@@H]2O[C@H](COP(=O)([O-])OP(=O)([O-])O[C@H]3OC[C@@H](O)[C@H](O)[C@H]3O)[C@@H](O)[C@H]2O)C(=O)N1.O=C1C=CN([C@@H]2O[C@H](COP(=O)([O-])OP(=O)([O-])O[C@H]3O[C@H](C(=O)[O-])[C@@H](O)[C@H](O)[C@H]3O)[C@@H](O)[C@H]2O)C(=O)N1
Status: approved, transport across a membrane, chemically balanced.

Enzymes curated in Swiss-Prot (4 proteins, 4 organisms):
- Homo sapiens (Human): SLC35B4, Nucleotide sugar transporter SLC35B4 (Q969S0; physiological direction left-to-right; curator inference; PMID:15911612)
- Macaca fascicularis (Crab-eating macaque) (Cynomolgus monkey): SLC35B4, Nucleotide sugar transporter SLC35B4 (Q95KB4; physiological direction left-to-right; by similarity)
- Mus musculus (Mouse): Slc35b4, Nucleotide sugar transporter SLC35B4 (Q8CIA5; physiological direction left-to-right; by similarity)
- Pongo abelii (Sumatran orangutan) (Pongo pygmaeus abelii): SLC35B4, Nucleotide sugar transporter SLC35B4 (Q5R8M3; physiological direction left-to-right; by similarity)

Literature: PMID:9169596, PMID:11281548

These participants make up RHEA:74831: UDP-alpha-D-xylose(in) + UDP-alpha-D-glucuronate(out) = UDP-alpha-D-xylose(out) + UDP-alpha-D-glucuronate(in)
